Reaction: S-adenosyl-L-homocysteine + 2-hydroxy-3-methoxy-17beta-estradiol + H(+) = S-adenosyl-L-methionine + 2-hydroxy-17beta-estradiol
Mass and charge balanced.
Compounds:
- S-adenosyl-L-homocysteine (MNXM1102167; chebi:57856), C14H20N6O5S, charge 0, SMILES NC1=NC=NC2=C1N=CN2[C@@H]1O[C@H](CSCC[C@H]([NH3+])C(=O)[O-])[C@@H](O)[C@H]1O
- 2-hydroxy-3-methoxy-17beta-estradiol (MNXM1103353; chebi:89268), C19H26O3, charge 0, SMILES COC1=C(O)C=C2C(=C1)CC[C@@H]1[C@@H]2CC[C@]2(C)[C@@H](O)CC[C@@H]12
- H(+) (MNXM1; mnx:PROTON), H, charge 1, SMILES [H+]
- S-adenosyl-L-methionine (MNXM1363767; chebi:59789), C15H23N6O5S, charge 1, SMILES C[S+](CC[C@H]([NH3+])C(=O)[O-])C[C@H]1O[C@@H](N2C=NC3=C2N=CN=C3N)[C@H](O)[C@@H]1O
- 2-hydroxy-17beta-estradiol (MNXM733546; chebi:28744), C18H24O3, charge 0, SMILES C[C@]12CC[C@@H]3C4=C(C=C(O)C(O)=C4)CC[C@H]3[C@@H]1CC[C@@H]2O

The same reaction in each source database:
- BiGG: S-Adenosyl-L-homocysteine + H+ + 2-hydroxy-3-methoxy-17beta-estradiol = S-Adenosyl-L-methionine + 2-Hydroxyestradiol-17beta
- Rhea: 2-hydroxy-17beta-estradiol + S-adenosyl-L-methionine = 2-hydroxy-3-methoxy-17beta-estradiol + S-adenosyl-L-homocysteine + H(+)
- VMH: S-Adenosyl-L-methionine + 2-Hydroxyestradiol-17beta => h + S-Adenosyl-L-homocysteine + 2-hydroxy-3-methoxy-17beta-estradiol

Names: RE1627

Source identifiers: BiGG RE1627C, Rhea 53092, VMH RE1627C
MetaNetX MNXR188764
